MNXR177911: RXN66-181.c

Reaction: Hydroxybupropion + Oxidized-Flavoproteins + H2O = Reduced-Flavoproteins + O2 + bupropion
Not balanced or not checked.
Compounds:
- Hydroxybupropion (MNXM18601; chebi:166487), C13H18ClNO2, charge 0, SMILES CC(NC(C)(C)CO)C(=O)C1=CC(Cl)=CC=C1
- Oxidized-Flavoproteins (MNXM729102; seedM:cpd27744), C12H9N4O2*, charge 0, SMILES [*]N1C2=CC(C)=C(C)C=C2N=C2C(=O)NC(=O)N=C21
- H2O (WATER; mnx:WATER), H2O, charge 0, SMILES [H]O[H]
- Reduced-Flavoproteins (MNXM728243; seedM:cpd28070), C12H11N4O2*, charge 0, SMILES [*]N1C2=CC(C)=C(C)C=C2NC2C(=O)NC(=O)N=C21
- O2 (MNXM735438; chebi:15379), O2, charge 0, SMILES O=O
- bupropion (MNXM97214; chebi:3219), C13H18ClNO, charge 0, SMILES CC(NC(C)(C)C)C(=O)C1=CC=CC(Cl)=C1
EC numbers: 1.14.14.1 (unspecific monooxygenase)

The same reaction in each source database:
- ModelSEED rxn26840 (RXN66-181.c): O2 + Bupropion + Reduced-Flavoproteins = H2O + H+ + hydroxybupropion + Oxidized-Flavoproteins
- ModelSEED rxn26841 (RXN66-181.r): O2 + Bupropion + Reduced-Flavoproteins = H2O + H+ + hydroxybupropion + Oxidized-Flavoproteins
